Candidate Homo sapiens genes, from OCR of the figure and alias matching: ABCC1, PPARA, FGB, FASN, ABCC3, IGF1, MBTPS1, UAP1, NR2F6, CYP2A6, STAT3, APOA5, LIPA, ADIPOR2, ABCC2, INSIG1, SERPING1, OGT

Caption: CAR targeted miRNA and mRNA in liver cancer. Paired CAR targeted miRNAs and mRNAs were pooled for IPA pathway analysis. The “liver cancer” category was significantly enriched from multiple miRNAs and mRNAs. Network shapes are shown in the figure inset. Red labels represent up-regulated miRNAs or mRNAs. Green labels represent down-regulated miRNAs or mRNAs.
Paper: Bioinformatic Analysis of MicroRNA Networks Following the Activation of the Constitutive Androstane Receptor (CAR) in Mouse Liver. Ruixin Hao, et al. Biochim Biophys Acta. ;1859(9):1228-1237. PMC4975621, F5
Pathway figure: CAR targeted miRNA and mRNA in liver cancer
